Pathway: glycolysis
Organism: Acinetobacter baumannii (strain AB307-0294)

Class: Carbohydrate degradation

Sub-pathway: D-glyceraldehyde 3-phosphate and glycerone phosphate from D-glucose
Step 2 of 4: Glucose-6-phosphate isomerase, gene pgi (ABBFA_003447), UniProt B7H2H4, EC 5.3.1.9
  alpha-D-glucose 6-phosphate = beta-D-fructose 6-phosphate [RHEA:11816]
  Location: Cytoplasm
  Function: Catalyzes the reversible isomerization of glucose-6-phosphate to fructose-6-phosphate.
  Evidence for the pathway: by sequence model

Sub-pathway: D-glyceraldehyde 3-phosphate from glycerone phosphate
Step 1 of 1: Triosephosphate isomerase, gene tpiA (ABBFA_003206), UniProt B7H1F6, EC 5.3.1.1
  D-glyceraldehyde 3-phosphate = dihydroxyacetone phosphate [RHEA:18585]
  Location: Cytoplasm
  Evidence for the pathway: by sequence model

Sub-pathway: pyruvate from D-glyceraldehyde 3-phosphate
Step 2 of 5: Phosphoglycerate kinase, gene pgk (ABBFA_001933), UniProt B7H3N8, EC 2.7.2.3
  (2R)-3-phosphoglycerate + ATP = (2R)-3-phospho-glyceroyl phosphate + ADP [RHEA:14801]
  Location: Cytoplasm
  Evidence for the pathway: by sequence model
Step 4 of 5: Enolase, gene eno (ABBFA_001557), UniProt B7H227, EC 4.2.1.11
  (2R)-2-phosphoglycerate = phosphoenolpyruvate + H2O [RHEA:10164]
  Cofactors: Mg(2+)
  Location: Cytoplasm. Secreted. Cell surface
  Evidence for the pathway: by sequence model
